N,N'-diacetylchitobiose-specific enzyme II complex
Organism: Escherichia coli K-12
Complex Portal accession: CPX-4683
Also called: PTS system N,N'-diacetylchitobiose-specific EII complex; Enzyme IIChb complex; Chitobiose/cellobiose PTS permease complex; (GlcNAc)2 permease complex

Involved in the transport of the chitin disaccharide N,N'-diacetylchitobiose (GlcNAc2) and N,N',N''-triacetyl chitotriose (GlcNAc3) across the cell membrane as part of the phosphoenolpyruvate:sugar phosphotransferase system (PTS). A phosphoryl group is transferred from hpr (P0AA04) to chbA (IIA), from chbA to chbB (IIB) and finally from chbB onto the incoming sugar bound to membrane-embedded chbC (IIC).

Properties: The bacterial phosphoenolpyruvate:sugar phosphotransferase system (PTS) couples a phosphorylation cascade to active sugar translocation across the membrane. The first two steps of the PTS involve autophosphorylation of enzyme I (EI, P08839) by phosphoenolpyruvate and subsequent phosphoryl transfer to a histidine phosphocarrier protein (hpr). The phosphoryl group is transferred from HPr to a sugar-specific permease complex. The EII complexes usually consist of three proteins or protein domains, IIA, IIB and IIC, The IIA and IIB proteins are cytoplasmic phosphoryl carrier proteins or protein domains while the membrane-embedded IIC proteins/domains catalyze sugar phosphorylation concomitantly with sugar uptake into the cytoplasm.

Gene Ontology: N,N'-diacetylchitobiose import (GO:1902815); transmembrane transporter complex (GO:1902495); protein-N(PI)-phosphohistidine-sugar phosphotransferase activity (GO:0008982); phosphoenolpyruvate-dependent sugar phosphotransferase system (GO:0009401); protein-phosphocysteine-N,N'-diacetylchitobiose phosphotransferase system transporter activity (GO:0090566)

Components:
1. chbC (PTS system N,N'-diacetylchitobiose-specific EIIC component, UniProt P17334)
2. chbA (PTS system N,N'-diacetylchitobiose-specific EIIA component, UniProt P69791), 3 copies
3. chbB (PTS system N,N'-diacetylchitobiose-specific EIIB component, UniProt P69795), 1 copy

Ligands: N,N'-diacetylchitobiose (CHEBI:28681)
EC: 2.7.1.196
Rhea reactions: RHEA:33423
PDB structures: 2wy2
Evidence: biological system reconstruction evidence based on inference from background scientific knowledge used in manual assertion (ECO:0005547)